A compound

## Properties
* Formula: C22H17N3O5
* Exact mass: 403.1168
* Mol weight: 403.39

## Classification
* Pesticides > Pesticides > Fungicides > Strobilurin fungicides

The compound described above: Azoxystrobin
KEGG compound C18558

## Cross-references
* CAS: 131860-33-8
* PubChem: 124489232
* ChEBI: 40909
* PDB-CCD: AZO[PDBj]
